Causal activity model. Organism: Mus musculus.

1. activity of Kctd19 [mutant phenotype: PMID 37485353]
   is causally upstream of or within spermatogenesis [mutant phenotype: PMID 37485353]

2. activity of Kctd19 [mutant phenotype: PMID 37485353]
   is causally upstream of or within single fertilization [mutant phenotype: PMID 37485353]

Gene products: Kctd19

Model: Kctd19 mouse PMID:37485353